An enzyme

## Reaction
- ATP + L-arginine = ADP + Nomega-phospho-L-arginine

## Reactions in KEGG
- ATP + L-Arginine <=> ADP + L-Arginine phosphate (R00554)

## Substrates
- ATP; L-arginine

## Products
- ADP; Nomega-phospho-L-arginine

## Pathways
- Arginine and proline metabolism (map00330)

This enzyme is arginine kinase.
EC 2.7.3.3
Class: Transferases > Transferring phosphorus-containing groups > Phosphotransferases with a nitrogenous group as acceptor
Systematic name: ATP:L-arginine Nomega-phosphotransferase
Also called: arginine phosphokinase; adenosine 5'-triphosphate: L-arginine phosphotransferase; adenosine 5'-triphosphate-arginine phosphotransferase; ATP:L-arginine N-phosphotransferasel ATP:L-arginine omega-N-phosphotransferase

## Orthologs
- arginine kinase (K00934)

## History
- EC 2.7.3.3 created 1961

## References
- ELODI P and SZORENYI E. Properties of crystalline arginine-phosphoferase isolated from Crustacean muscle. Acta Physiol Hung 9:367-79 (1956) PMID:13339436
- MORRISON JF et al. The purification and properties of arginine phosphokinase. Biochem J 65:143-53 (1957) PMID:13403885
- Szorenyi ET et al. [Isolation in the crystalline state and some properties of adenosinetriphosphate-arginine transphosphorylase.]. Dokl Akad Nauk SSSR 67:341-344 (1949)
- VIRDEN R et al. ADENOSINE 5'-TRIPHOSPHATE-ARGININE PHOSPHOTRANSFERASE FROM LOBSTER MUSCLE: PURIFICATION AND PROPERTIES. Biochem J 94:536-44 (1965) PMID:14340045
